Reaction: 5-Fluoro-alpha-D-glucopyranosyl fluoride <-> F- + 5-Fluoro-1,5-anhydro-D-fructose (SABIO-RK)
MetaNetX Reaction: MNXR133544

Gracilariopsis sp.: exo-(1->4)-alpha-D-glucan lyase (EC 4.2.2.13). Source: Detailed dissection of a new mechanism for glycoside cleavage: alpha-1,4-glucan lyase (PMID 14596624).
  - 5-Fluoro-alpha-D-glucopyranosyl fluoride => 5-Fluoro-1,5-anhydro-D-fructose + F-; pH 6, 30 °C; kcat 1.23 ± 0.1 s^-1, concentration(5-Fluoro-alpha-D-glucopyranosyl fluoride) 0.08 M
  - 5-Fluoro-alpha-D-glucopyranosyl fluoride => F- + 5-Fluoro-1,5-anhydro-D-fructose; pH 6, 30 °C; concentration(5-Fluoro-alpha-D-glucopyranosyl fluoride) 0.08 M, kcat 1.92 ± 0.15 s^-1